Organism: Acidithiobacillus ferrooxidans (strain ATCC 23270 / DSM 14882 / CIP 104768 / NCIMB 8455) (Ferrobacillus ferrooxidans (strain ATCC 23270))

Sub-pathway: 5-amino-1-(5-phospho-D-ribosyl)imidazole-4-carboxamide from 5-amino-1-(5-phospho-D-ribosyl)imidazole-4-carboxylate
Step 1 of 2: Phosphoribosylaminoimidazole-succinocarboxamide synthase, gene purC (AFE_2355), UniProt B7J6C1, EC 6.3.2.6
  5-amino-1-(5-phospho-D-ribosyl)imidazole-4-carboxylate + L-aspartate + ATP = (2S)-2-[5-amino-1-(5-phospho-beta-D-ribosyl)imidazole-4-carboxamido]succinate + ADP + phosphate + 2 H(+) [RHEA:22628]
  Evidence for the pathway: by sequence model

Sub-pathway: 5-formamido-1-(5-phospho-D-ribosyl)imidazole-4-carboxamide from 5-amino-1-(5-phospho-D-ribosyl)imidazole-4-carboxamide (10-formyl THF route)
Step 1 of 1: Bifunctional purine biosynthesis protein PurH, gene purH (AFE_2260), UniProt B7J5P7, EC 2.1.2.3, 3.5.4.10
  (6R)-10-formyltetrahydrofolate + 5-amino-1-(5-phospho-beta-D-ribosyl)imidazole-4-carboxamide = 5-formamido-1-(5-phospho-D-ribosyl)imidazole-4-carboxamide + (6S)-5,6,7,8-tetrahydrofolate [RHEA:22192]
  IMP + H2O = 5-formamido-1-(5-phospho-D-ribosyl)imidazole-4-carboxamide [RHEA:18445]
  Evidence for the pathway: by sequence model

Sub-pathway: IMP from 5-formamido-1-(5-phospho-D-ribosyl)imidazole-4-carboxamide
Step 1 of 1: Bifunctional purine biosynthesis protein PurH, gene purH (AFE_2260), UniProt B7J5P7, EC 2.1.2.3, 3.5.4.10
  (6R)-10-formyltetrahydrofolate + 5-amino-1-(5-phospho-beta-D-ribosyl)imidazole-4-carboxamide = 5-formamido-1-(5-phospho-D-ribosyl)imidazole-4-carboxamide + (6S)-5,6,7,8-tetrahydrofolate [RHEA:22192]
  IMP + H2O = 5-formamido-1-(5-phospho-D-ribosyl)imidazole-4-carboxamide [RHEA:18445]
  Evidence for the pathway: by sequence model

Pathway: IMP biosynthesis via de novo pathway (purine metabolism) in Acidithiobacillus ferrooxidans (strain ATCC 23270 / DSM 14882 / CIP 104768 / NCIMB 8455) (Ferrobacillus ferrooxidans (strain ATCC 23270)).
